Pathway: L-isoleucine biosynthesis
Organism: Shewanella sp. (strain W3-18-1)

Class: Amino-acid biosynthesis

Sub-pathway: L-isoleucine from 2-oxobutanoate
Step 3 of 4: Dihydroxy-acid dehydratase, gene ilvD (Sputw3181_3752), UniProt A1RPG2, EC 4.2.1.9
  (2R)-2,3-dihydroxy-3-methylbutanoate => 3-methyl-2-oxobutanoate + H2O [RHEA:24809]
  (2R,3R)-2,3-dihydroxy-3-methylpentanoate => (S)-3-methyl-2-oxopentanoate + H2O [RHEA:27694]
  Cofactors: [2Fe-2S] cluster, Mg(2+)
  Function: Functions in the biosynthesis of branched-chain amino acids. Catalyzes the dehydration of (2R,3R)-2,3-dihydroxy-3-methylpentanoate (2,3-dihydroxy-3-methylvalerate) into 2-oxo-3-methylpentanoate (2-oxo-3-methylvalerate) and of (2R)-2,3-dihydroxy-3-methylbutanoate (2,3-dihydroxyisovalerate) into 2-oxo-3-methylbutanoate (2-oxoisovalerate), the penultimate precursor to L-isoleucine and L-valine, respectively.
  Evidence for the pathway: by sequence model
